Pathway: methylglyoxal degradation
Organism: Rhizobium etli (strain ATCC 51251 / DSM 11541 / JCM 21823 / NBRC 15573 / CFN 42)

Class: Secondary metabolite metabolism

Sub-pathway: (R)-lactate from methylglyoxal
Step 2 of 2: Hydroxyacylglutathione hydrolase, gene gloB (RHE_CH03812), UniProt Q2K3M6, EC 3.1.2.6
  an S-(2-hydroxyacyl)glutathione + H2O = a 2-hydroxy carboxylate + glutathione + H(+) [RHEA:21864]
  Cofactors: Zn(2+)
  Function: Thiolesterase that catalyzes the hydrolysis of S-D-lactoyl-glutathione to form glutathione and D-lactic acid.
  Evidence for the pathway: by sequence model
